Oligosaccharyltransferase complex, OST6 variant
Organism: Saccharomyces cerevisiae S288C
Complex Portal accession: CPX-1638
Also called: Dolichyl-diphosphooligosaccharide--protein glycosyltransferase; Oligosaccharyltransferase complex; OST complex; OT complex; OST-6 complex
Assembly: Heterooctomer

Transfers the dolicholphosphate-linked core oligosaccharide to selected Asn-X-Ser/Thr sequences of the nascent polypeptide chain, a key step in N-glycosylation of secretory and membrane-bound proteins in the lumen of the endoplasmic reticulum. The two variant complexes may be involved in the recognition of different protein substrates, perhaps in combination with their recruitment to the two different protein translocation machineries. Variant 1 may be involved in N-glycosylation of a group of proteins, necessary for cell wall formation or for growth at high temperature and binds to the Ssh1 translocon complex (CPX-1834).

Properties: The membrane-embedded part of the OST complex contains a total of 28 trans-membrane helices, with each subunit contributing at least one trans-membrane segment. The STT3 subunit contains the active site and the acceptor peptide and donor oligosaccharide binding pockets.

Gene Ontology: oligosaccharyltransferase complex (GO:0008250); dolichyl-diphosphooligosaccharide-protein glycotransferase activity (GO:0004579); endoplasmic reticulum membrane (GO:0005789)

Components:
- WBP1 (Dolichyl-diphosphooligosaccharide--protein glycosyltransferase subunit WBP1, UniProt P33767), 1 copy
- STT3 (Dolichyl-diphosphooligosaccharide--protein glycosyltransferase subunit STT3, UniProt P39007), 1 copy
- OST1 (Dolichyl-diphosphooligosaccharide--protein glycosyltransferase subunit 1, UniProt P41543), 1 copy
- OST2 (Dolichyl-diphosphooligosaccharide--protein glycosyltransferase subunit OST2, UniProt P46964), 1 copy
- SWP1 (Dolichyl-diphosphooligosaccharide--protein glycosyltransferase subunit SWP1, UniProt Q02795), 1 copy
- OST6 (Dolichyl-diphosphooligosaccharide--protein glycosyltransferase subunit OST6, UniProt Q03723), 1 copy
- OST5 (Dolichyl-diphosphooligosaccharide--protein glycosyltransferase subunit OST5, UniProt Q92316), 1 copy
- OST4 (Dolichyl-diphosphooligosaccharide--protein glycosyltransferase subunit OST4, UniProt Q99380), 1 copy

EC: 2.4.99.18
Rhea reactions: RHEA:22980
Evidence: biological system reconstruction evidence based on paralogy evidence used in manual assertion (ECO:0005546)
References: PMID 16297388, PMID 16317064, PMID 29301962, PMID 36435935, PMID 29466327